# Aducanumab (USAN)
KEGG drug D10541
Also called: Aducanumab (genetical recombination) (JAN)

## Properties
- Formula: C6472H10028N1740O2014S46
- Exact mass: 145820.2915
- Mol weight: 145910.40
- Type: Peptide Monoclonal antibody
- Sequence: (Heavy chain) XVQLVESGGG VVQPGRSLRL SCAASGFAFS SYGMHWVRQA PGKGLEWVAV IWFDGTKKYY TDSVKGRFTI SRDNSKNTLY LQMNTLRAED TAVYYCARDR GIGARRGPYY MDVWGKGTTV TVSSASTKGP SVFPLAPSSK STSGGTAALG CLVKDYFPEP VTVSWNSGAL TSGVHTFPAV LQSSGLYSLS SVVTVPSSSL GTQTYICNVN HKPSNTKVDK RVEPKSCDKT HTCPPCPAPE LLGGPSVFLF PPKPKDTLMI SRTPEVTCVV VDVSHEDPEV KFNWYVDGVE VHNAKTKPRE EQYNSTYRVV SVLTVLHQDW LNGKEYKCKV SNKALPAPIE KTISKAKGQP REPQVYTLPP SREEMTKNQV SLTCLVKGFY PSDIAVEWES NGQPENNYKT TPPVLDSDGS FFLYSKLTVD KSRWQQGNVF SCSVMHEALH NHYTQKSLSL SPG (Light chain) DIQMTQSPSS LSASVGDRVT ITCRASQSIS SYLNWYQQKP GKAPKLLIYA ASSLQSGVPS RFSGSGSGTD FTLTISSLQP EDFATYYCQQ SYSTPLTFGG GTKVEIKRTV AAPSVFIFPP SDEQLKSGTA SVVCLLNNFY PREAKVQWKV DNALQSGNSQ ESVTEQDSKD STYSLSSTLT LSKADYEKHK VYACEVTHQG LSSPVTKSFN RGEC (Disulfide bridge: H22-H96, H151-H207, H227-L214, H233-H'233, H236-H'236, H268-H328, H374-H432, H'22-H'96, H'151-H'207, H'227-L'214, H'268-H'328, H'374-H'432, L23-L88, L134-L194, L'23-L'88, L'134-L'194)

## Efficacy
- Dementia therapeutic agent

## Diseases
- Alzheimer's disease

## Targets
- Amyloid beta

## Networks
- Alzheimer disease (nt06460)

## Class
- Neuropsychiatric agent
- DG01968  Antidementia agent

## Classification
- Anatomical Therapeutic Chemical (ATC) classification > N NERVOUS SYSTEM > N06 PSYCHOANALEPTICS > N06D ANTI-DEMENTIA DRUGS > N06DX Other anti-dementia drugs > N06DX03 Aducanumab
- Drug groups > Neuropsychiatric agent > DG01968  Antidementia agent
- Drug classes > Neuropsychiatric agent > DG01968  Antidementia agent
- New drug approvals in the USA [br08319.html] > New molecular entities and new therapeutic biological products
- New drug approvals in the USA, Europe and Japan [br08328.html] > Approval dates by FDA, EMA and PMDA

## Comment
- Treatment of Alzheimers disease
- ATC code: N06DX03

## Cross-references
- CAS: 1384260-65-4
- PubChem: 254741503
